Caption: The local hydrogel releases a cocktail combination of anti-inflammatory drugs and LAs on the wounds of diabetic mice. The structure and sustained release of the hydrogel are enhanced by the surface properties of the drug nanoparticles during crosslinking. Within the cell, the combination of drug molecules modulates the signaling pathway to inhibit the secretion of PGE2, thereby achieving anti-inflammatory efficacy
Paper: Nanoparticle-Reinforced
Hydrogel with a Well-Defined
Pore Structure for Sustainable Drug Release and Effective Wound Healing. Ziyi Zhang, et al. ACS Appl Bio Mater. 2025 Feb 17;8(2). PMC11836925, S1
Pathway figure: Illustration of the Anti-inflammatory Mechanism of a Sustainable Therapeutic Platform
